Organism: Homo sapiens
Source: CORUM
Purification: coimmunoprecipitation
Reference: PMID 15775969

Subunits (2):
- BMP4 (bone morphogenetic protein 4): Bone morphogenetic protein 4
- TWSG1 (twisted gastrulation BMP signaling modulator 1): Twisted gastrulation protein homolog 1

Complex: BMP4-TWSG1 complex
Functions: cell surface receptor protein serine/threonine kinase signaling pathway
